Target: OR13C9
Organism: Homo sapiens
Identifier: Q8NGT0
Protein name: Olfactory receptor 13C9

Regulation collected from pathway and interaction resources:
E2F4 (Transcription factor E2F4) regulates transcription of OR13C9 [HTRIdb; PMID 17531812]

Intercellular roles and location: cell surface, extracellular, intracellular, plasma membrane, plasma membrane transmembrane, receptor, transmembrane